PPARG (peroxisome proliferator activated receptor gamma)
Homo sapiens, OmniPath curated transcription factor targets

Targets, with the resources that list them (77):
- CAV1 (caveolin 1): ARACNe-GTEx, CollecTRI, DoRothEA, ExTRI, GEREDB, NTNU.Curated, TRRUST; PMID 17764562, 18507034, 20368353
- NOTCH4 (notch receptor 4): ARACNe-GTEx, CollecTRI, DoRothEA, TRRUST; PMID 20436223
- TSHR (thyroid stimulating hormone receptor): CollecTRI, DoRothEA, JASPAR, TRRUST; PMID 17614769
- CLDN2 (claudin 2): CollecTRI, DoRothEA, TRRUST; PMID 16688762
- UGT1A9 (UDP glucuronosyltransferase family 1 member A9): CollecTRI, DoRothEA, GEREDB, NTNU.Curated, TRRUST; PMID 12582161
- DEFB103B (defensin beta 103B): CollecTRI, DoRothEA, TRRUST; PMID 20970965
- PDK2 (pyruvate dehydrogenase kinase 2): CollecTRI, DoRothEA, TRRUST; PMID 15955060
- SAT1 (spermidine/spermine N1-acetyltransferase 1): CollecTRI, DoRothEA, DoRothEA-A, ExTRI, GEREDB, HTRI, HTRIdb, NTNU.Curated, RegNetwork, TRED, TRRUST; PMID 14506281, 14750214
- PPARGC1A (PPARG coactivator 1 alpha): CollecTRI, DoRothEA, ExTRI, GOA, NTNU.Curated, RegNetwork, SIGNOR, TRED; PMID 16513826, 29182484, 32991581
- BAD (BCL2 associated agonist of cell death): CollecTRI, DoRothEA, TRRUST; PMID 14960510
- ERP44 (endoplasmic reticulum protein 44): CollecTRI, DoRothEA, ExTRI, GEREDB, NTNU.Curated, TRRUST; PMID 20484463
- CIITA (class II major histocompatibility complex transactivator): CollecTRI, DoRothEA, ExTRI, GEREDB, NTNU.Curated, TRRUST; PMID 11861426, 17611194, 19358337
- ERO1A (endoplasmic reticulum oxidoreductase 1 alpha): CollecTRI, DoRothEA, GEREDB, TRRUST; PMID 17452443, 18177270
- CCNE1 (cyclin E1): CollecTRI, DoRothEA, TRRUST; PMID 14960510
- BCL2 (BCL2 apoptosis regulator): CollecTRI, DoRothEA, DoRothEA-A, ExTRI, GEREDB, HTRI, HTRIdb, NTNU.Curated, RegNetwork, TRED, TRRUST; PMID 14960510, 15067355, 15094967, 15878253, 19956851
- RARB (retinoic acid receptor beta): CollecTRI, DoRothEA, ExTRI, NTNU.Curated, RegNetwork, TRED, TRRUST; PMID 12839938, 18075297
- CPT1B (carnitine palmitoyltransferase 1B): CollecTRI, DoRothEA, HOCOMOCO, KEGG, RegNetwork, SIGNOR, TRED, TRRUST; PMID 15356291
- MFGE8 (milk fat globule EGF and factor V/VIII domain containing): KEGG
- FGF1 (fibroblast growth factor 1): CollecTRI, DoRothEA, ExTRI, NTNU.Curated, TRRUST; PMID 22522926
- GK (glycerol kinase): CollecTRI, DoRothEA, ExTRI, KEGG, NTNU.Curated, TRRUST; PMID 11872666, 14749268
- ANGPTL4 (angiopoietin like 4): CollecTRI, DoRothEA, ExTRI, GEREDB, KEGG, NTNU.Curated, ReMap, RegNetwork, TRED, TRRUST; PMID 14570927, 15190076, 19934321, 23518684
- TP53 (tumor protein p53): CollecTRI, DoRothEA, DoRothEA-A, ExTRI, FANTOM4, HTRI, HTRIdb, NTNU.Curated, TRRUST; PMID 14960510, 16887883
- VLDLR (very low density lipoprotein receptor): CollecTRI, DoRothEA, ExTRI, NTNU.Curated, ReMap, TRRUST; PMID 19706614, 19861583, 23811271
- CSF1 (colony stimulating factor 1): CollecTRI, CytReg, DoRothEA, GEREDB, TRRUST; PMID 18566389
- SERPINE1 (serpin family E member 1): CollecTRI, DoRothEA, ExTRI, GEREDB, NTNU.Curated, ReMap, RegNetwork, TRED, TRRUST; PMID 10073956, 10329404, 11230363, 14581151, 15990085, 16843437, 17906687, 17995524 and 1 more
- ACAT1 (acetyl-CoA acetyltransferase 1): CollecTRI, DoRothEA, TRRUST; PMID 19049899
- TXNIP (thioredoxin interacting protein): CollecTRI, DoRothEA, ExTRI, GEREDB, NTNU.Curated, ReMap, TRRUST; PMID 19808645
- GAS6 (growth arrest specific 6): KEGG
- MMP1 (matrix metallopeptidase 1): CollecTRI, DoRothEA, DoRothEA-A, ExTRI, GEREDB, HTRI, HTRIdb, KEGG, NTNU.Curated, TRRUST; PMID 11869069, 15090544, 19046432, 19296842
- ABCG2 (ATP binding cassette subfamily G member 2 (JR blood group)): ARACNe-GTEx, CollecTRI, DoRothEA, ExTRI, GEREDB, NTNU.Curated, SIGNOR, TRRUST; PMID 16785230, 18086804, 18288266
- REN (renin): CollecTRI, DoRothEA, ExTRI, GEREDB, NTNU.Curated, TRRUST; PMID 17785633, 18483152, 20065157, 20613959, 24288524
- BRS3 (bombesin receptor subtype 3): CollecTRI, DoRothEA, TRRUST; PMID 17355223
- CAT (catalase): CollecTRI, DoRothEA, ExTRI, NTNU.Curated, TRRUST; PMID 12456800, 16951334, 20075562
- CEBPA (CCAAT enhancer binding protein alpha): ARACNe-GTEx, CollecTRI, DoRothEA, ExTRI, GEREDB, NTNU.Curated, SIGNOR, TFactS, TRRUST; PMID 12215492, 15867211, 16431920, 17272924, 18188158, 19583951, 23981481
- SLC2A4 (solute carrier family 2 member 4): ARACNe-GTEx, CollecTRI, DoRothEA, ExTRI, GEREDB, NTNU.Curated, TRRUST; PMID 12777391, 12777397, 16096283, 16670091, 20406953
- CFLAR (CASP8 and FADD like apoptosis regulator): CollecTRI, DoRothEA, GEREDB, TRRUST; PMID 17172826
- CD36 (CD36 molecule (CD36 blood group)): ARACNe-GTEx, CollecTRI, DoRothEA, ExTRI, KEGG, NTNU.Curated, Pavlidis2021, ReMap, RegNetwork, TRED, TRRUST; PMID 10432118, 11595817, 11795270, 11867619, 14752028, 15104237, 16407258, 16556603 and 7 more
- AGER (advanced glycosylation end-product specific receptor): CollecTRI, DoRothEA, GEREDB, TRRUST; PMID 16368901, 18538667, 18855759, 19902320, 20004657
- APOBR (apolipoprotein B receptor): CollecTRI, DoRothEA, HOCOMOCO, TRRUST; PMID 12700342
- FASLG (Fas ligand): CollecTRI, DoRothEA, ExTRI, GEREDB, NTNU.Curated, TRRUST; PMID 12707336, 18293083
- TNFRSF11B (TNF receptor superfamily member 11b): CollecTRI, DoRothEA, GEREDB, RegNetwork, TRED, TRRUST; PMID 11485016, 12056809, 20150512
- ICAM1 (intercellular adhesion molecule 1): CollecTRI, DoRothEA, GEREDB, TRRUST; PMID 10512746, 10645917, 17183189, 17425601, 17610002, 18206249, 19345798, 19524923
- CD83 (CD83 molecule): CollecTRI, DoRothEA, GEREDB, RegNetwork, TRED, TRRUST; PMID 15356156, 20672290
- POU2F1 (POU class 2 homeobox 1): CollecTRI, DoRothEA, GEREDB, RegNetwork, TRED, TRRUST; PMID 12881480
- RETN (resistin): CollecTRI, DoRothEA, ExTRI, GEREDB, NTNU.Curated, RegNetwork, TFactS, TRED, TRRUST; PMID 12504108, 16876120, 19126543, 19564408, 20360975
- SOCS7 (suppressor of cytokine signaling 7): CollecTRI, DoRothEA, TRRUST; PMID 20357037
- HMOX1 (heme oxygenase 1): CollecTRI, DoRothEA, ExTRI, GEREDB, NTNU.Curated, TRRUST; PMID 17413033, 19734319, 19797172, 21571064
- LIPE (lipase E, hormone sensitive type): ARACNe-GTEx, CollecTRI, DoRothEA, ExTRI, GEREDB, NTNU.Curated, ReMap, TRRUST; PMID 16269451, 17134676
- APOB (apolipoprotein B): CollecTRI, DoRothEA, GEREDB, RegNetwork, TRED, TRRUST; PMID 16542871
- FAT1 (FAT atypical cadherin 1): KEGG
- BMAL1 (basic helix-loop-helix ARNT like 1): CollecTRI, SIGNOR; PMID 19041764
- BCL2L1 (BCL2 like 1): CollecTRI, DoRothEA, TRRUST; PMID 14960510
- JAG1 (jagged canonical Notch ligand 1): ARACNe-GTEx, CollecTRI, DoRothEA, TRRUST; PMID 20436223
- PTEN (phosphatase and tensin homolog): ARACNe-GTEx, CollecTRI, DoRothEA, ExTRI, NTNU.Curated, TRRUST; PMID 11378386, 16425225, 16775433, 18065496, 20198337, 23867870
- ATP2A2 (ATPase sarcoplasmic/endoplasmic reticulum Ca2+ transporting 2): CollecTRI, DoRothEA, ExTRI, GEREDB, NTNU.Curated, RegNetwork, TRED, TRRUST; PMID 18071073, 22240811
- SCARB1 (scavenger receptor class B member 1): CollecTRI, DoRothEA, DoRothEA-A, ExTRI, GEREDB, HTRI, HTRIdb, NTNU.Curated, RegNetwork, TRED; PMID 12763030, 16530456, 19156545
- EGFR (epidermal growth factor receptor): CollecTRI, DoRothEA, ExTRI, GEREDB, NTNU.Curated, ReMap, RegNetwork, TRED, TRRUST; PMID 15486348, 18288266, 18332871, 23370527
- NR1H3 (nuclear receptor subfamily 1 group H member 3): ARACNe-GTEx, CollecTRI, DoRothEA, ExTRI, FANTOM4, GOA, KEGG, NTNU.Curated, ReMap, RegNetwork, TRED, TRRUST; PMID 11604492, 14703507, 16959872, 24751522
- MMP9 (matrix metallopeptidase 9): CollecTRI, DoRothEA, ExTRI, NTNU.Curated, RegNetwork, TRED, TRRUST; PMID 20021931, 22207709, 22472882, 9665460
- TG (thyroglobulin): CollecTRI, DoRothEA, ExTRI, NTNU.Curated, TRRUST; PMID 16179407, 17614769
- PTGS2 (prostaglandin-endoperoxide synthase 2): CollecTRI, DoRothEA, ExTRI, GEREDB, NTNU.Curated, RegNetwork, TRED, TRRUST; PMID 10827178, 11278336, 11412039, 14555539, 16506021, 19578162, 19997048, 20234816 and 1 more
- CDKN1A (cyclin dependent kinase inhibitor 1A): CollecTRI, DoRothEA, ExTRI, GEREDB, NTNU.Curated, RegNetwork, TFe, TRED, TRRUST; PMID 15041706, 15345676, 16091736, 16985067, 18509005, 19103521, 19208833, 19551868
- LRP1 (LDL receptor related protein 1): CollecTRI, DoRothEA, ExTRI, HOCOMOCO, HTRI, HTRIdb, NTNU.Curated; PMID 12551936
- SLC5A5 (solute carrier family 5 member 5): CollecTRI, DoRothEA, TRRUST; PMID 17614769
- GDF15 (growth differentiation factor 15): CollecTRI, DoRothEA, GEREDB, TRRUST; PMID 14662774, 20385121
- MERTK (MER proto-oncogene, tyrosine kinase): KEGG
- NR1D1 (nuclear receptor subfamily 1 group D member 1): CollecTRI, DoRothEA, ExTRI, NTNU.Curated, RegNetwork, SIGNOR, TFactS, TRED; PMID 12821652, 15733732
- KLF4 (KLF transcription factor 4): CollecTRI, DoRothEA, ExTRI, GEREDB, NTNU.Curated, TRRUST; PMID 15687259, 19551868, 20385121, 23275339
- FABP4 (fatty acid binding protein 4): ARACNe-GTEx, CollecTRI, DoRothEA, ExTRI, GEREDB, KEGG, NTNU.Curated, ReMap, SIGNOR, TRRUST; PMID 10425206, 10935488, 11574398, 16854242, 17322100, 20160124, 20656057, 21047783 and 3 more
- SLC9A1 (solute carrier family 9 member A1): CollecTRI, DoRothEA, ExTRI, GEREDB, NTNU.Curated, TRRUST; PMID 19887620, 22120719
- DBI (diazepam binding inhibitor, acyl-CoA binding protein): ARACNe-GTEx, CollecTRI, DoRothEA, ExTRI, GEREDB, HOCOMOCO, NTNU.Curated, RegNetwork, TRED, TRRUST; PMID 12015306, 16055366, 16171799, 16411019
- CXCR2 (C-X-C motif chemokine receptor 2): CollecTRI, ExTRI, GEREDB, NTNU.Curated, SIGNOR; PMID 18292390
- PLIN2 (perilipin 2): ARACNe-GTEx, CollecTRI, DoRothEA, ExTRI, GEREDB, KEGG, NTNU.Curated, ReMap, TRRUST; PMID 11420178, 14671211, 15764152, 15827101, 16403437, 17322100, 19383873, 19571381 and 2 more
- CCND1 (cyclin D1): CollecTRI, DoRothEA, ExTRI, GEREDB, NTNU.Curated, RegNetwork, TRED, TRRUST; PMID 11287611, 14764597, 15041706, 15193259, 15486348, 18927468, 19075513, 20651819 and 1 more
- ADIPOQ (adiponectin, C1Q and collagen domain containing): ARACNe-GTEx, CollecTRI, DoRothEA, ExTRI, GEREDB, KEGG, NTNU.Curated, RegNetwork, TFe, TRED, TRRUST; PMID 11533050, 12829629, 12927809, 15764598, 16803864, 18296319, 18373719, 18804108 and 9 more
- MYC (MYC proto-oncogene, bHLH transcription factor): CollecTRI, DoRothEA, ExTRI, GEREDB, NTNU.Curated, RegNetwork, TRED, TRRUST; PMID 11973610, 16405739, 17462534, 19075513
- UCP1 (uncoupling protein 1): CollecTRI, DoRothEA, DoRothEA-A, ExTRI, KEGG, NTNU.Curated, RegNetwork, SIGNOR, TRED; PMID 10529360, 11829740, 11875072, 12525499, 12807871, 23554809, 32991581, 8668156
